Ectoine biosynthesis in Virgibacillus pantothenticus

Class: Amine and polyamine biosynthesis

Sub-pathway: L-ectoine from L-aspartate 4-semialdehyde
Step 1 of 3: Diaminobutyrate--2-oxoglutarate transaminase, gene ectB, UniProt Q6PR32, EC 2.6.1.76
  L-2,4-diaminobutanoate + 2-oxoglutarate = L-aspartate 4-semialdehyde + L-glutamate [RHEA:11160]
  Cofactors: pyridoxal 5'-phosphate
  Function: Catalyzes reversively the conversion of L-aspartate beta-semialdehyde (ASA) to L-2,4-diaminobutyrate (DABA) by transamination with L-glutamate.
Step 2 of 3: L-2,4-diaminobutyric acid acetyltransferase, gene ectA, UniProt Q6PR33, EC 2.3.1.178
  L-2,4-diaminobutanoate + acetyl-CoA = (2S)-4-acetamido-2-aminobutanoate + CoA + H(+) [RHEA:16901]
  Function: Catalyzes the acetylation of L-2,4-diaminobutyrate (DABA) to gamma-N-acetyl-alpha,gamma-diaminobutyric acid (ADABA) with acetyl coenzyme A.
Step 3 of 3: L-ectoine synthase, gene ectC, UniProt Q6PR31, EC 4.2.1.108
  (2S)-4-acetamido-2-aminobutanoate = L-ectoine + H2O [RHEA:17281]
  Function: Catalyzes the circularization of gamma-N-acetyl-alpha,gamma-diaminobutyric acid (ADABA) to ectoine (1,4,5,6-tetrahydro-2-methyl-4-pyrimidine carboxylic acid), which is an excellent osmoprotectant.
  Evidence for the pathway: by sequence model
